Enolase-phosphatase E1 (gene ENOPH1, UniProt Q0VD27, BMDBP00210)

Organism: Bos taurus
Type: enzyme
EC: 3.1.3.77
General function: Energy production and conversion
Specific function: Bifunctional enzyme that catalyzes the enolization of 2,3-diketo-5-methylthiopentyl-1-phosphate (DK-MTP-1-P) into the intermediate 2-hydroxy-3-keto-5-methylthiopentenyl-1-phosphate (HK-MTPenyl-1-P), which is then dephosphorylated to form the acireductone 1,2-dihydroxy-3-keto-5-methylthiopentene (DHK-MTPene).

Associated metabolites:
Magnesium; Phosphate

Pathways:
Amino-acid biosynthesis; L-methionine biosynthesis via salvage pathway; L-methionine from S-methyl-5-thio-alpha-D-ribose 1-phosphate: step 3/6; L-methionine from S-methyl-5-thio-alpha-D-ribose 1-phosphate: step 4/6